VPS26A: innate immunity interactions
Curated in InnateDB. Organism: Homo sapiens.

VPS26A interacts with ELAVL1 (physical association; VPS26A rna). anti bait coimmunoprecipitation, epithelial cell, cervical cancer cell line, PMID 19322201